RHEA:32047: diadenosine hexaphosphate hydrolase (AMP-forming)

Enzyme classification: EC 3.6.1.60, diadenosine hexaphosphate hydrolase (AMP-forming)
Equation: P(1),P(6)-bis(5'-adenosyl) hexaphosphate + H2O = adenosine 5'-pentaphosphate + AMP + 2 H(+)
Participants:
- P(1),P(6)-bis(5'-adenosyl) hexaphosphate [P1,P6-bis(5'-adenosyl)hexaphosphate(6−)]: CHEBI:63740; formula C20H24N10O25P6, charge -6; SMILES Nc1ncnc2c1ncn2[C@@H]1O[C@H](COP(=O)([O-])OP(=O)([O-])OP(=O)([O-])OP(=O)([O-])OP(=O)([O-])OP(=O)([O-])OC[C@H]2O[C@@H](n3cnc4c(N)ncnc43)[C@H](O)[C@@H]2O)[C@@H](O)[C@H]1O
- H2O [water]: CHEBI:15377; formula H2O, charge 0; SMILES O
- adenosine 5'-pentaphosphate [adenosine 5'-pentaphosphate(6−)]: CHEBI:63813; formula C10H12N5O19P5, charge -6; SMILES Nc1ncnc2c1ncn2[C@@H]1O[C@H](COP(=O)([O-])OP(=O)([O-])OP(=O)([O-])OP(=O)([O-])OP(=O)([O-])[O-])[C@@H](O)[C@H]1O
- AMP [adenosine 5'-monophosphate(2−)]: CHEBI:456215; formula C10H12N5O7P, charge -2; SMILES Nc1ncnc2c1ncn2[C@@H]1O[C@H](COP(=O)([O-])[O-])[C@@H](O)[C@H]1O
- 2 x H(+) [hydron]: CHEBI:15378; formula H, charge 1; SMILES [H+]
Reaction SMILES (left to right): NC1=NC=NC2=C1N=CN2[C@@H]1O[C@H](COP(=O)([O-])OP(=O)([O-])OP(=O)([O-])OP(=O)([O-])OP(=O)([O-])OP(=O)([O-])OC[C@H]2O[C@@H](N3/C=N\C4=C(N)N=CN=C43)[C@H](O)[C@@H]2O)[C@@H](O)[C@H]1O.[H]O[H]>>NC1=NC=NC2=C1N=CN2[C@@H]1O[C@H](COP(=O)([O-])OP(=O)([O-])OP(=O)([O-])OP(=O)([O-])OP(=O)([O-])[O-])[C@@H](O)[C@H]1O.NC1=NC=NC2=C1N=CN2[C@@H]1O[C@H](COP(=O)([O-])[O-])[C@@H](O)[C@H]1O.[H+].[H+]
Status: approved, chemically balanced.
Gene Ontology function: GO:0034431 bis(5'-adenosyl)-hexaphosphatase activity
Cross-references: KEGG R09881; MetaCyc RXN-10967

Enzymes curated in Swiss-Prot (6 proteins, 4 organisms):
- Homo sapiens (Human): NUDT10, Diphosphoinositol polyphosphate phosphohydrolase 3-alpha (Q8NFP7; physiological direction left-to-right; experimental; PMID:12105228, PMID:12121577); NUDT11, Diphosphoinositol polyphosphate phosphohydrolase 3-beta (Q96G61; physiological direction left-to-right; experimental; PMID:12105228, PMID:12121577)
- Mus musculus (Mouse): Nudt10, Diphosphoinositol polyphosphate phosphohydrolase 3-alpha (P0C027; physiological direction left-to-right; experimental; PMID:12689335); Nudt11, Diphosphoinositol polyphosphate phosphohydrolase 3-beta (P0C028; physiological direction left-to-right; experimental; PMID:12689335)
- Saccharomyces cerevisiae (strain ATCC 204508 / S288c) (Baker's yeast): DDP1, Diphosphoinositol polyphosphate phosphohydrolase DDP1 (Q99321; experimental; PMID:10085096, PMID:10419486)
- Bos taurus (Bovine): NUDT11, Diphosphoinositol polyphosphate phosphohydrolase 3-beta (Q58CW0; physiological direction left-to-right; by similarity)

Literature: PMID:12121577, PMID:10419486, PMID:12689335
